Stag3 (MGI:MGI:1355311)
Organism: Mus musculus
Type: Gene Ontology causal activity model

Annotated activities:
- Stag3 acts causally upstream of or within male meiosis sister chromatid cohesion [PMID 10698974]
- Stag3 acts causally upstream of or within homologous chromosome pairing at meiosis [PMID 24797475]
- Stag3 acts causally upstream of or within female meiosis sister chromatid cohesion [PMID 10698974]
- Stag3 acts causally upstream of or within protein localization to chromosome (primary input Rec8) [PMID 24797475]
Other statements:
- Stag3 (located in condensed nuclear chromosome (part of oocyte)) [PMID 22164254]
- Stag3 (located in condensed nuclear chromosome (part of spermatocyte)) [PMID 22164254]
- Stag3 (located in condensed nuclear chromosome (part of spermatocyte)) [PMID 24797475]
- Stag3 (located in lateral element (part of spermatocyte)) [PMID 22711701]
- Stag3 (located in male germ cell nucleus (part of spermatocyte)) [PMID 17696610]
- Stag3 (located in synaptonemal complex) [PMID 10698974]
- Stag3 (located in transverse filament (part of primary oocyte; part of germ cell of ovary)) [PMID 15870106]
- Stag3 (part of meiotic cohesin complex (part of oocyte)) [PMID 22164254]
- Stag3 (part of meiotic cohesin complex (part of spermatocyte)) [PMID 17696610]